THUMPD3 (THUMP domain containing 3)
Signalling relations curated in SPIKE. Organism: Homo sapiens.

- Interacts with: LSM8 (Y2H) [PMID 17145710]